Subunit: KARS1
Organism: Homo sapiens

Complexes listed under this subunit:
- KARS1 x4 [PDB; PDB:6chd, PDB:9dpb, PDB:7ea9, PDB:9dow, PDB:9dpa, PDB:6ilh, PDB:3bju, PDB:8hyr]